Isopentenyl diphosphate biosynthesis via DXP pathway in Escherichia coli O7:K1 (strain IAI39 / ExPEC)

Class: Isoprenoid biosynthesis

Sub-pathway: isopentenyl diphosphate from 1-deoxy-D-xylulose 5-phosphate
Step 2 of 6: 2-C-methyl-D-erythritol 4-phosphate cytidylyltransferase, gene ispD (ECIAI39_2936), UniProt B7NT91, EC 2.7.7.60
  2-C-methyl-D-erythritol 4-phosphate + CTP + H(+) = 4-CDP-2-C-methyl-D-erythritol + diphosphate [RHEA:13429]
  Function: Catalyzes the formation of 4-diphosphocytidyl-2-C-methyl-D-erythritol from CTP and 2-C-methyl-D-erythritol 4-phosphate (MEP).
  Evidence for the pathway: by sequence model
Step 3 of 6: 4-diphosphocytidyl-2-C-methyl-D-erythritol kinase, gene ispE (ECIAI39_1544), UniProt B7NUX4, EC 2.7.1.148
  4-CDP-2-C-methyl-D-erythritol + ATP = 4-CDP-2-C-methyl-D-erythritol 2-phosphate + ADP + H(+) [RHEA:18437]
  Function: Catalyzes the phosphorylation of the position 2 hydroxy group of 4-diphosphocytidyl-2C-methyl-D-erythritol.
  Evidence for the pathway: by sequence model
Step 4 of 6: 2-C-methyl-D-erythritol 2,4-cyclodiphosphate synthase, gene ispF (ECIAI39_2935), UniProt B7NT90, EC 4.6.1.12
  4-CDP-2-C-methyl-D-erythritol 2-phosphate = 2-C-methyl-D-erythritol 2,4-cyclic diphosphate + CMP [RHEA:23864]
  Cofactors: a divalent metal cation
  Function: Involved in the biosynthesis of isopentenyl diphosphate (IPP) and dimethylallyl diphosphate (DMAPP), two major building blocks of isoprenoid compounds. Catalyzes the conversion of 4-diphosphocytidyl-2-C-methyl-D-erythritol 2-phosphate (CDP-ME2P) to 2-C-methyl-D-erythritol 2,4-cyclodiphosphate (ME-CPP) with a corresponding release of cytidine 5-monophosphate (CMP).
  Evidence for the pathway: by sequence model
Step 5 of 6: 4-hydroxy-3-methylbut-2-en-1-yl diphosphate synthase (flavodoxin), gene ispG (ECIAI39_2716), UniProt B7NRG5, EC 1.17.7.3
  (2E)-4-hydroxy-3-methylbut-2-enyl diphosphate + oxidized [flavodoxin] + H2O + 2 H(+) = 2-C-methyl-D-erythritol 2,4-cyclic diphosphate + reduced [flavodoxin] [RHEA:43604]
  Cofactors: [4Fe-4S] cluster
  Evidence for the pathway: by sequence model
Step 6 of 6: 4-hydroxy-3-methylbut-2-enyl diphosphate reductase, gene ispH (ECIAI39_0030), UniProt B7NHD3, EC 1.17.7.4
  isopentenyl diphosphate + 2 oxidized [2Fe-2S]-[ferredoxin] + H2O = (2E)-4-hydroxy-3-methylbut-2-enyl diphosphate + 2 reduced [2Fe-2S]-[ferredoxin] + 2 H(+) [RHEA:24488]
  dimethylallyl diphosphate + 2 oxidized [2Fe-2S]-[ferredoxin] + H2O = (2E)-4-hydroxy-3-methylbut-2-enyl diphosphate + 2 reduced [2Fe-2S]-[ferredoxin] + 2 H(+) [RHEA:24825]
  Cofactors: [4Fe-4S] cluster
  Evidence for the pathway: by sequence model
